MNXR196794: delphinidin 3-O-glucoside 7-O-glucosyltransferase

Reaction: Mirtillin (MNXM1368205) + 1-O-[(E)-feruloyl]-beta-D-glucose (MNXM13920) = Delphinidin 3,7-di-O-beta-D-glucoside (MNXM1368806) + H(+) (MNXM1) + (E)-ferulate (MNXM573)
Mass and charge balanced.

The same reaction in each source database:
- ModelSEED rxn46818 (delphinidin 3-O-glucoside 7-O-glucosyltransferase): Mirtillin + 1-Feruloyl-D-glucose = H+ + Ferulate + Delphinidin 3,7-di-O-beta-D-glucoside
